Pathway figure: Kreb's cycle used to determine relative flux rates through acetyl-CoA synthetase (ACS), pyruvate dehydrogenase complex (PDH), pyruvate carboxylase (PC), and glutamate dehydrogenase (GDH)
Paper: Investigating the Roles of Mitochondrial and Cytosolic Malic Enzyme in Insulin Secretion. Rebecca L. Pongratz, et al. Methods Enzymol. ;457:425-450. PMC4422111, F4
Candidate Homo sapiens genes, from OCR of the figure and alias matching: PC, CS, MAL
Candidate Mus musculus genes, from OCR of the figure and alias matching: pk, pc, Cs, Mal

Caption: Model of Kreb's cycle used to determine relative flux rates through acetyl-CoA synthetase (ACS), pyruvate dehydrogenase complex (PDH), pyruvate carboxylase (PC), and glutamate dehydrogenase (GDH). Labeled substrate originates from exogenous[U-13C6]glucose. Unlabeled substratesoriginate from exogenous glutamine, leucine, and from endogenous sources feeding the substrate pools designated as “fat”, and “other pyruvate”. Malic enzyme (ME) provides one possible pathway for cycling of anaplerotic flux of pyruvate via PC. Anaplerotic entry of glutamate (from glutamine) is at the level of α-ketoglutarate (α-KG) by the action of GDH, calculated asYS by “tcacalc”. Acetyl-CoA is derived from either fat via ACS, or pyruvate via the PDH. Pyruvate can be derived from [U-13C]glucose (labeled pyr: filled circles), or from endogenous or cycling via Malic enzyme (unlabeled pyr: open circles). All fluxes are normalized by“tcacalc”to citrate synthase (CS) flux.
